Published model iCR744: Central Metabolism
Organism: an organism that the file does not name
2 reactions and 2 genes.
The model file names no subsystems; reactions are grouped by the subsystem or pathway that their identifiers have in BiGG, VMH, KEGG or MetaCyc, so a group may be only a fragment of its pathway.

1. mercury(II) reductase
   hg2 + nadph <=> h + hg0 + nadp  (cytoplasm)
   Genes: Rfer_1621

2. pyruvate phosphate dikinase, EC 2.7.9.1
   atp + pi + pyr => amp + h + pep + ppi  (cytoplasm)
   Genes: Rfer_0088